MNXR195630: S-adenosyl-L-methionine:putrescine N-methyltransferase

Reaction: S-adenosyl-L-homocysteine + H(+) + N-methylputrescine = putrescine + S-adenosyl-L-methionine
Mass and charge balanced.
EC numbers: 2.1.1.53 (putrescine N-methyltransferase)

The same reaction in each source database:
- KEGG R01153 (S-adenosyl-L-methionine:putrescine N-methyltransferase): S-Adenosyl-L-methionine + Putrescine <=> S-Adenosyl-L-homocysteine + N-Methylputrescine
- MetaCyc PUTRESCINE-N-METHYLTRANSFERASE-RXN: S-adenosyl-L-methionine + putrescine => H+ + S-adenosyl-L-homocysteine + N-methylputrescine
- Rhea 15037: putrescine + S-adenosyl-L-methionine = N-methylputrescine + S-adenosyl-L-homocysteine + H(+)
- ModelSEED rxn00854 (S-Adenosyl-L-methionine:putrescine N-methyltransferase; Putrescine N-methyltransferase; R01153; S-adenosyl-L-methionine:putrescine N-methyltransferase; putrescine N-methyltransferase; putrescine methyltransferase): S-Adenosyl-L-methionine + Putrescine = S-Adenosyl-homocysteine + H+ + N-Methylputrescine
- ModelSEED rxn28108 (Putrescine N-methyltransferase; PUTRESCINE-N-METHYLTRANSFERASE-RXN.d; S-Adenosyl-L-methionine:putrescine N-methyltransferase; S-adenosyl-L-methionine:putrescine N-methyltransferase; putrescine N-methyltransferase; putrescine methyltransferase): S-Adenosyl-L-methionine + Putrescine = S-Adenosyl-homocysteine + H+ + N-Methylputrescine
